LysR family transcriptional regulator, putative pyruvate carboxylase regulator
KEGG ortholog K21711
Symbol: pycR

## Functional classification
* KEGG Orthology (KO) > Brite Hierarchies > Protein families: genetic information processing > Transcription factors
* Transcription factors > Prokaryotic type > Helix-turn-helix > LysR family

## Genes in model organisms
* Pseudomonas aeruginosa PAO1: PA5437

## Cross-references
* COG: COG0583

## References
* Kukavica-Ibrulj I et al. Functional genomics of PycR, a LysR family transcriptional regulator essential for maintenance of Pseudomonas aeruginosa in the rat lung. Microbiology 154:2106-18 (2008) PMID:18599838
